S-adenosylmethioninamine biosynthesis in Xylella fastidiosa (strain Temecula1 / ATCC 700964)

Class: Amine and polyamine biosynthesis

Sub-pathway: S-adenosylmethioninamine from S-adenosyl-L-methionine
Step 1 of 1: S-adenosylmethionine decarboxylase proenzyme, gene speD (PD_0754), UniProt Q87DD1, EC 4.1.1.50
  S-adenosyl-L-methionine + H(+) = S-adenosyl 3-(methylsulfanyl)propylamine + CO2 [RHEA:15981]
  Cofactors: pyruvate
  Evidence for the pathway: by sequence model
